Pathway: beta-ketoadipate pathway
Organism: Acinetobacter radioresistens

Class: Aromatic compound metabolism

Sub-pathway: 5-oxo-4,5-dihydro-2-furylacetate from catechol
Step 1 of 3: Catechol 1,2-dioxygenase, UniProt P81422, EC 1.13.11.1
  catechol + O2 => cis,cis-muconate + 2 H(+) [RHEA:23852]
  Cofactors: Fe(3+)
  Function: Catalyzes the iron-dependent oxidation of catechol to cis,cis-muconate.
